Reaction: 2 an oxidized b-type cytochrome + a very-long-chain (2'R)-2'-hydroxy-phytoceramide + H2O = 2 a reduced b-type cytochrome + O2 + a very-long-chain phytoceramide
Not balanced or not checked.
Compounds:
- an oxidized b-type cytochrome (MNXM726594; metacycM:Cytochromes-B-Oxidized), C34H30FeN4O4*, charge -1, SMILES [*][Fe-]123N4C5=CC6=[N+]1C(=CC1=C(C=C)C(C)=C(C=C7C(C)=C(CCC(=O)[O-])C(=[N+]72)C=C4C(CCC(=O)[O-])=C5C)N13)C(C)=C6C=C
- a very-long-chain (2'R)-2'-hydroxy-phytoceramide (MNXM744069; metacycM:VLC-Alpha-hydroxyphytoceramides), C41H81NO5*2, charge 0, SMILES [*]CCCCCCCCCCCCCCCCCCCCC[C@H](O)C(=O)N[C@@H](CO)[C@H](O)[C@H](O)CCCCCCCCCCCCCC[*]
- H2O (WATER; mnx:WATER), H2O, charge 0, SMILES [H]O[H]
- a reduced b-type cytochrome (MNXM726611; metacycM:Cytochromes-B-Reduced), C34H30FeN4O4*, charge -2, SMILES [*][Fe-2]123N4C5=CC6=[N+]1C(=CC1=C(C=C)C(C)=C(C=C7C(C)=C(CCC(=O)[O-])C(=[N+]72)C=C4C(CCC(=O)[O-])=C5C)N13)C(C)=C6C=C
- O2 (MNXM735438; chebi:15379), O2, charge 0, SMILES O=O
- a very-long-chain phytoceramide (MNXM744074; metacycM:Very-Long-Chain-Phytoceramides), C41H81NO4*2, charge 0, SMILES [*]CCCCCCCCCCCCCCCCCCCCCCC(=O)N[C@@H](CO)[C@H](O)[C@H](O)CCCCCCCCCCCCCC[*]

The same reaction in each source database:
- MetaCyc: a very-long-chain phytoceramide + dioxygen + 2 a ferrocytochrome b5 + 2 H+ => a very-long-chain (2'R)-2'-hydroxy-phytoceramide + H2O + 2 a ferricytochrome b5

Names: 4-hydroxysphinganine ceramide fatty acyl 2-hydroxylase
EC numbers: 1.14.18.6 (4-hydroxysphinganine ceramide fatty acyl 2-hydroxylase)
Source identifiers: MetaCyc RXN-20394
MetaNetX MNXR164781
